MNXR169941: reaction in the MetaNetX namespace

Reaction: GDP (MNXM1103285) + an alpha-Neu5Ac-(2->3)-beta-D-Gal-(1->4)-[alpha-L-Fuc-(1->3)]-beta-D-GlcNAc-(1->3)-beta-D-Gal-(1->4)-[alpha-L-Fuc-(1->3)]-beta-D-GlcNAc derivative (MNXM743564) = GDP-beta-L-fucose (MNXM1364176) + an alpha-Neu5Ac-(2->3)-beta-D-Gal-(1->4)-beta-D-GlcNAc-(1->3)-beta-D-Gal-(1->4)-[alpha-L-Fuc-(1->3)]-beta-D-GlcNAc derivative (MNXM743565)
Not balanced or not checked.
Compounds:
- GDP (MNXM1103285; chebi:58189), C10H12N5O11P2, charge -3, SMILES NC1=NC2=C(N=CN2[C@@H]2O[C@H](COP(=O)([O-])OP(=O)([O-])[O-])[C@@H](O)[C@H]2O)C(=O)N1
- an alpha-Neu5Ac-(2->3)-beta-D-Gal-(1->4)-[alpha-L-Fuc-(1->3)]-beta-D-GlcNAc-(1->3)-beta-D-Gal-(1->4)-[alpha-L-Fuc-(1->3)]-beta-D-GlcNAc derivative (MNXM743564; chebi:145342), C51H83N3O37*, charge -1, SMILES [*]O[C@@H]1O[C@H](CO)[C@@H](O[C@@H]2O[C@H](CO)[C@H](O)[C@H](O[C@@H]3O[C@H](CO)[C@@H](O[C@@H]4O[C@H](CO)[C@H](O)[C@H](O[C@]5(C(=O)[O-])C[C@H](O)[C@@H](NC(C)=O)[C@H]([C@H](O)[C@H](O)CO)O5)[C@H]4O)[C@H](O[C@@H]4O[C@@H](C)[C@@H](O)[C@@H](O)[C@@H]4O)[C@H]3NC(C)=O)[C@H]2O)[C@H](O[C@@H]2O[C@@H](C)[C@@H](O)[C@@H](O)[C@@H]2O)[C@H]1NC(C)=O
- GDP-beta-L-fucose (MNXM1364176; chebi:57273), C16H23N5O15P2, charge -2, SMILES C[C@@H]1O[C@H](OP(=O)([O-])OP(=O)([O-])OC[C@H]2O[C@@H](N3C=NC4=C3N=C(N)NC4=O)[C@H](O)[C@@H]2O)[C@@H](O)[C@H](O)[C@@H]1O
- an alpha-Neu5Ac-(2->3)-beta-D-Gal-(1->4)-beta-D-GlcNAc-(1->3)-beta-D-Gal-(1->4)-[alpha-L-Fuc-(1->3)]-beta-D-GlcNAc derivative (MNXM743565; chebi:145343), C45H73N3O33*, charge -1, SMILES [*]O[C@@H]1O[C@H](CO)[C@@H](O[C@@H]2O[C@H](CO)[C@H](O)[C@H](O[C@@H]3O[C@H](CO)[C@@H](O[C@@H]4O[C@H](CO)[C@H](O)[C@H](O[C@]5(C(=O)[O-])C[C@H](O)[C@@H](NC(C)=O)[C@H]([C@H](O)[C@H](O)CO)O5)[C@H]4O)[C@H](O)[C@H]3NC(C)=O)[C@H]2O)[C@H](O[C@@H]2O[C@@H](C)[C@@H](O)[C@@H](O)[C@@H]2O)[C@H]1NC(C)=O

The same reaction in each source database:
- Rhea 52864: an alpha-Neu5Ac-(2->3)-beta-D-Gal-(1->4)-beta-D-GlcNAc-(1->3)-beta-D-Gal-(1->4)-[alpha-L-Fuc-(1->3)]-beta-D-GlcNAc derivative + GDP-beta-L-fucose = an alpha-Neu5Ac-(2->3)-beta-D-Gal-(1->4)-[alpha-L-Fuc-(1->3)]-beta-D-GlcNAc-(1->3)-beta-D-Gal-(1->4)-[alpha-L-Fuc-(1->3)]-beta-D-GlcNAc derivative + GDP + H(+)
